4-ethylphenol + 3'-phosphoadenylyl sulfate = 4-ethylphenyl sulfate + adenosine 3',5'-bisphosphate + H(+)
Rhea reaction RHEA:70607

Participants:
- 4-ethylphenol: CHEBI:49584; formula C8H10O, charge 0; SMILES CCc1ccc(O)cc1
- 3'-phosphoadenylyl sulfate [3'-phosphonato-5'-adenylyl sulfate(4−)]: CHEBI:58339; formula C10H11N5O13P2S, charge -4; SMILES Nc1ncnc2c1ncn2[C@@H]1O[C@H](COP(=O)([O-])OS(=O)(=O)[O-])[C@@H](OP(=O)([O-])[O-])[C@H]1O
- 4-ethylphenyl sulfate [4-ethylphenyl sulfate(1−)]: CHEBI:133681; formula C8H9O4S, charge -1; SMILES CCc1ccc(OS(=O)(=O)[O-])cc1
- adenosine 3',5'-bisphosphate [adenosine 3',5'-bismonophosphate(4−)]: CHEBI:58343; formula C10H11N5O10P2, charge -4; SMILES Nc1ncnc2c1ncn2[C@@H]1O[C@H](COP(=O)([O-])[O-])[C@@H](OP(=O)([O-])[O-])[C@H]1O
- H(+) [hydron]: CHEBI:15378; formula H, charge 1; SMILES [H+]
Reaction SMILES (left to right): CCC1=CC=C(O)C=C1.NC1=NC=NC2=C1N=CN2[C@@H]1O[C@H](COP(=O)([O-])OS(=O)(=O)[O-])[C@@H](OP(=O)([O-])[O-])[C@H]1O>>CCC1=CC=C(OS(=O)(=O)[O-])C=C1.NC1=NC=NC2=C1N=CN2[C@@H]1O[C@H](COP(=O)([O-])[O-])[C@@H](OP(=O)([O-])[O-])[C@H]1O.[H+]
Status: approved, chemically balanced.

Enzymes curated in Swiss-Prot (16 proteins, 7 organisms):
- Homo sapiens (Human): SULT1B1, Sulfotransferase 1B1 (O43704; physiological direction left-to-right; experimental; PMID:35165440); SULT1E1, Sulfotransferase 1E1 (P49888; physiological direction left-to-right; experimental; PMID:35165440); SULT1A1, Sulfotransferase 1A1 (P50225; physiological direction left-to-right; experimental; PMID:35165440)
- Bos taurus (Bovine): SULT1E1, Sulfotransferase 1E1 (P19217; physiological direction left-to-right; by similarity); SULT1A1, Sulfotransferase 1A1 (P50227; physiological direction left-to-right; by similarity); SULT1B1, Sulfotransferase 1B1 (Q3T0Y3; physiological direction left-to-right; by similarity)
- Canis lupus familiaris (Dog) (Canis familiaris): SULT1A1, Sulfotransferase 1A1 (Q29476; physiological direction left-to-right; by similarity); SULT1B1, Sulfotransferase 1B1 (Q95JD5; physiological direction left-to-right; by similarity)
- Cavia porcellus (Guinea pig): SULT1E1, Sulfotransferase 1E1 (P49887; physiological direction left-to-right; by similarity)
- Macaca fascicularis (Crab-eating macaque) (Cynomolgus monkey): SULT1A1, Sulfotransferase 1A1 (P52846; physiological direction left-to-right; by similarity)
- Mus musculus (Mouse): Sult1e1, Sulfotransferase 1E1 (P49891; physiological direction left-to-right; by similarity); Sult1a1, Sulfotransferase 1A1 (P52840; physiological direction left-to-right; by similarity); Sult1b1, Sulfotransferase 1B1 (Q9QWG7; physiological direction left-to-right; by similarity)
- Rattus norvegicus (Rat): Sult1a1, Sulfotransferase 1A1 (P17988; physiological direction left-to-right; by similarity); Sult1e1, Sulfotransferase 1E1 (P52844; physiological direction left-to-right; by similarity); Sult1b1, Sulfotransferase 1B1 (P52847; physiological direction left-to-right; by similarity)

Literature: PMID:35165440
